EC 2.7.6.3: 2-amino-4-hydroxy-6-hydroxymethyldihydropteridine diphosphokinase

Other names: 2-amino-4-hydroxy-6-hydroxymethyldihydropteridine pyrophosphokinase; 6-hydroxymethyl-7,8-dihydropterin diphosphokinase; 6-hydroxymethyl-7,8-dihydropterin pyrophosphokinase; 7,8-dihydro-6-hydroxymethylpterin diphosphokinase; 7,8-dihydro-6-hydroxymethylpterin pyrophosphokinase
Class: Transferases (EC 2.-.-.-) > Transferring phosphorus-containing groups (EC 2.7.-.-) > Diphosphotransferases (EC 2.7.6.-)
Reaction catalysed:
- 6-hydroxymethyl-7,8-dihydropterin + ATP = (7,8-dihydropterin-6-yl)methyl diphosphate + AMP + H(+)
Rhea reactions: 6-hydroxymethyl-7,8-dihydropterin + ATP = (7,8-dihydropterin-6-yl)methyl diphosphate + AMP + H(+) (RHEA:11412)
Comments:
- The enzyme participates in the biosynthetic pathways for folate (in bacteria, plants, fungi, and some archaeal species, including the haloarchaea) and methanopterin (in some archaeal species such as the Archaeoglobi and Methanobacteria).
- The enzyme exists in varying types of multifunctional proteins in different organisms.
- The enzyme from the bacterium Streptococcus pneumoniae also harbors the activity of EC 4.1.2.25, the enzyme from the plant Arabidopsis thaliana harbors the activity of EC 2.5.1.15, while the enzyme from yeast Saccharomyces cerevisiae is trifunctional with both of the two above mentioned activities.
Cofactors recorded on its proteins: Mg(2+) (14)
Pathways recorded on its proteins:
- Cofactor biosynthesis; tetrahydrofolate biosynthesis; 2-amino-4-hydroxy-6-hydroxymethyl-7,8-dihydropteridine diphosphate from 7,8-dihydroneopterin triphosphate (44)
- Cofactor biosynthesis; tetrahydrofolate biosynthesis; 7,8-dihydrofolate from 2-amino-4-hydroxy-6-hydroxymethyl-7,8-dihydropteridine diphosphate and 4-aminobenzoate (11)
- Cofactor biosynthesis; 7,8-dihydroneopterin triphosphate biosynthesis; 7,8-dihydroneopterin triphosphate from GTP (2)
- Cofactor biosynthesis; 5,6,7,8-tetrahydromethanopterin biosynthesis (2)

Swiss-Prot proteins (41 in 40 organisms):
- Aquifex aeolicus (strain VF5): folK (O66550)
- Arabidopsis thaliana (Mouse-ear cress): CytHPPK/DHPS (Q1ENB6), MitHPPK/DHPS (Q9SZV3)
- Bacillus subtilis (strain 168): folK (P29252)
- Campylobacter jejuni subsp. jejuni serotype O:2 (strain ATCC 700819 / NCTC 11168): folK (Q9PJ54)
- Chlamydia caviae (strain ATCC VR-813 / DSM 19441 / 03DC25 / GPIC) (Chlamydophila caviae): folKP (Q821E2)
- Chlamydia muridarum (strain MoPn / Nigg): folKP (P82602)
- Chlamydia pneumoniae (Chlamydophila pneumoniae): folKP (Q9Z7E8)
- Chlamydia trachomatis serovar D (strain ATCC VR-885 / DSM 19411 / UW-3/Cx): folKP (O84619)
- Dictyostelium discoideum (Social amoeba): fol1 (Q54YD9)
- Escherichia coli (strain K12): folK (P26281)
- Haemophilus influenzae (strain ATCC 51907 / DSM 11121 / KW20 / Rd): folK (P43777)
- Helicobacter pylori (strain ATCC 700392 / 26695) (Campylobacter pylori): folK (O25680)
- Helicobacter pylori (strain J99 / ATCC 700824) (Campylobacter pylori J99): folK (Q9ZM35)
- Lactococcus lactis subsp. cremoris (strain MG1363): folKE (Q8GJP4)
- Lactococcus lactis subsp. lactis (strain IL1403) (Streptococcus lactis): folKE (Q9CGE3)
- Methanocaldococcus jannaschii (strain ATCC 43067 / DSM 2661 / JAL-1 / JCM 10045 / NBRC 100440) (Methanococcus jannaschii): mptE (Q59028)
- Methanothermobacter thermautotrophicus (strain ATCC 29096 / DSM 1053 / JCM 10044 / NBRC 100330 / Delta H) (Methanobacterium thermoautotrophicum): mptE (O27637)
- Methylorubrum extorquens (strain ATCC 14718 / DSM 1338 / JCM 2805 / NCIMB 9133 / AM1) (Methylobacterium extorquens): folK (P71512)
- Mycobacterium bovis (strain ATCC BAA-935 / AF2122/97): folK (P64144)
- Mycobacterium leprae (strain TN): folK (O69528)
- Mycobacterium tuberculosis (strain ATCC 25618 / H37Rv): folK (P9WNC7)
- Mycobacterium tuberculosis (strain CDC 1551 / Oshkosh): folK (P9WNC6)
- Pisum sativum (Garden pea) (Lathyrus oleraceus): MitHPPK/DHPS (O04862)
- Pneumocystis carinii: fol1 (P29251)
- Porphyromonas gingivalis (strain ATCC 33277 / DSM 20709 / CIP 103683 / JCM 12257 / NCTC 11834 / 2561): folK (B2RI92)
- Porphyromonas gingivalis (strain ATCC BAA-308 / W83): folK (P0C936)
- Pseudomonas aeruginosa (strain ATCC 15692 / DSM 22644 / CIP 104116 / JCM 14847 / LMG 12228 / 1C / PRS 101 / PAO1): folK (Q9HV71)
- Pseudomonas putida (Arthrobacter siderocapsulatus): folK (O87790)
- Pyrococcus furiosus (strain ATCC 43587 / DSM 3638 / JCM 8422 / Vc1): mptE (Q8U2A9)
- Saccharomyces cerevisiae (strain ATCC 204508 / S288c) (Baker's yeast): FOL1 (P53848)
- Schizosaccharomyces pombe (strain 972 / ATCC 24843) (Fission yeast): fol1 (Q4LB35)
- Streptococcus pneumoniae (strain ATCC BAA-255 / R6): sulD (P59657)
- Streptococcus pneumoniae serotype 4 (strain ATCC BAA-334 / TIGR4): sulD (P22291)
- Streptococcus pyogenes: folK (P0C0G2)
- Streptococcus pyogenes serotype M1: folK (P0C0G3)
- Streptococcus pyogenes serotype M18 (strain MGAS8232): folK (Q8P151)
- Streptococcus pyogenes serotype M3 (strain ATCC BAA-595 / MGAS315): folK (P0DB10)
- Streptococcus pyogenes serotype M3 (strain SSI-1): folK (P0DB11)
- Streptococcus pyogenes serotype M6 (strain ATCC BAA-946 / MGAS10394): folK (Q5XCA6)
- Synechocystis sp. (strain ATCC 27184 / PCC 6803 / Kazusa): folK (P72736)
